Possible Homo sapiens genes, matched automatically to the figure's text: TH, AR, LIPE

Caption: Pink color represented that mrDEGs was down-regulated in related-pathway and yellow color represented that mrDEGs was up-regulated in related-pathway; KEGG, Kyoto Encyclopedia of Genes and Genomes; mrDEGs, mitochondria-related differential expressed genes.
Paper: Mitochondria-related core genes and TF-miRNA-hub mrDEGs network in breast cancer. Li-rong Yan, et al. Biosci Rep. 2021 Jan 29;41(1):BSR20203481. PMC7843495, F3
Pathway figure: Mitochondria-related core genes and TF-miRNA-hub mrDEGs network in breast cancer
